# two-component system, chemotaxis family, response regulator PixG
KEGG ortholog K11522
Symbol: pixG

Pathways:
Two-component system (map02020)

Functional classification:
KEGG Orthology (KO) > Brite Hierarchies > Protein families: signaling and cellular processes > Two-component system
KEGG Orthology (KO) > Brite Hierarchies > Protein families: signaling and cellular processes > Bacterial motility proteins
Two-component system > CheA family > PixL-PixGH (positive phototaxis)
Bacterial motility proteins > Pilus system > Positive phototactic motility proteins

Genes in model organisms:
Synechocystis sp. PCC 6803: sll0038

Cross-references:
COG: COG0784
GO: 0000156

References:
Yoshihara S and Ikeuchi M. Phototactic motility in the unicellular cyanobacterium Synechocystis sp. PCC 6803. Photochem Photobiol Sci 3:512-8 (2004) PMID:15170479 [Synechocystis]
